Organisms with evidence: Pseudomonas putida
Source: MetaCyc
The source copy stores no step order; order and directions below are inferred from shared metabolites.

Reactions in order:
1. 1,3-dimethylbenzene + oxygen + 2 reduced ferredoxin [iron-sulfur] cluster + 2 H+ => 3-methylbenzyl alcohol + 2 oxidized ferredoxin [iron-sulfur] cluster + H2O (EC 1.14.15.26)
   enzyme: m-xylene monooxygenase [Pseudomonas putida], encoded by xylM (P21395); located in membrane
2. 3-methylbenzyl alcohol + NAD+ => H+ + 3-methylbenzaldehyde + NADH (EC 1.1.1.90)
   enzyme: 3-methylbenzyl alcohol dehydrogenase [Pseudomonas putida], encoded by xylB (P39849)
3. 3-methylbenzaldehyde + NAD+ + H2O => 3-methylbenzoate + NADH + 2 H+ (EC 1.2.1.28)
   enzyme: 3-tolualdehyde dehydrogenase [Pseudomonas putida], encoded by xylC (P43503)

Genes (3): xylM, xylB, xylC

The pathway described above is: 1,3-dimethylbenzene degradation to 3-methylbenzoate

Identifier: PWY-5428
Synonyms: m-xylene degradation to m-toluate
Pathway class: Dimethylbenzene Degradation
Expected taxonomic range: Bacteria
Key reactions: m-xylene monooxygenase
